iETEC_1333: tRNA Charging
Organism: Escherichia coli ETEC H10407
22 reactions and 23 genes.

reaction | equation | compartment | EC | gene rule | PMID
Alanyl-tRNA synthetase | L-Alanine + ATP + TRNA(Ala) => L-Alanyl-tRNA(Ala) + AMP + Diphosphate | cytosol | 6.1.1.7 | ETEC_2888 | -
Arginyl-tRNA synthetase | L-Arginine + ATP + TRNA(Arg) => AMP + L-Arginyl-tRNA(Arg) + Diphosphate | cytosol | 6.1.1.19 | ETEC_1909 | -
Asparaginyl-tRNA synthetase | L-Asparagine + ATP + TRNA Asn => AMP + L-Asparaginyl-tRNA(Asn) + Diphosphate | cytosol | 6.1.1.22 | ETEC_0998 | -
Aspartyl-tRNA synthetase | L-Aspartate + ATP + TRNA(Asp) => AMP + L-Aspartyl-tRNA(Asp) + Diphosphate | cytosol | 6.1.1.12, 6.1.1.23 | ETEC_1899 | -
Cysteinyl-tRNA synthetase | ATP + L-Cysteine + TRNA(Cys) => AMP + L-Cysteinyl-tRNA(Cys) + Diphosphate | cytosol | 6.1.1.16, 6.1.1.15 | cysS | -
Glutaminyl-tRNA synthetase | ATP + L-Glutamine + TRNA(Gln) => AMP + L-Glutaminyl-tRNA(Gln) + Diphosphate | cytosol | 6.1.1.18 | ETEC_0697 | -
Glycyl-tRNA synthetase | ATP + Glycine + TRNA(Gly) => AMP + Glycyl-tRNA(Gly) + Diphosphate | cytosol | 6.1.1.14 | ETEC_3803 and ETEC_3804 | -
Histidyl-tRNA synthetase | ATP + L-Histidine + TRNA(His) => AMP + L-Histidyl-tRNA(His) + Diphosphate | cytosol | 6.1.1.21 | ETEC_2671 | -
Isoleucyl-tRNA synthetase | ATP + L-Isoleucine + TRNA(Ile) => AMP + L-Isoleucyl-tRNA(Ile) + Diphosphate | cytosol | 6.1.1.5 | ileS | -
Leucyl-tRNA synthetase | ATP + L-Leucine + TRNA(Leu) => AMP + L-Leucyl-tRNA(Leu) + Diphosphate | cytosol | 6.1.1.4 | ETEC_0670 | -
Methionyl-tRNA synthetase | ATP + L-Methionine + TRNA(Met) => AMP + L-Methionyl-tRNA (Met) + Diphosphate | cytosol | 6.1.1.10 | ETEC_2252 | -
Methionyl-tRNA formyltransferase | 10-Formyltetrahydrofolate + L-Methionyl-tRNA (Met) => N-Formylmethionyl-tRNA + H+ + 5,6,7,8-Tetrahydrofolate | cytosol | 2.1.2.9 | ETEC_3539 | -
Lysyl-tRNA synthetase | ATP + L-Lysine + TRNA(Lys) => AMP + L-Lysine-tRNA (Lys) + Diphosphate | cytosol | 6.1.1.6 | ETEC_3083 | -
Phenylalanyl-tRNA synthetase | ATP + L-Phenylalanine + TRNA(Phe) => AMP + L-Phenylalanyl-tRNA(Phe) + Diphosphate | cytosol | 6.1.1.20 | ETEC_1746 and ETEC_1747 | -
Seryl-tRNA synthetase | ATP + L-Serine + TRNA(Ser) => AMP + Diphosphate + L-Seryl-tRNA(Ser) | cytosol | 6.1.1.11 | ETEC_0961 | -
Seryl-tRNA synthetase (selenocystein) | ATP + L-Serine + TRNA(SeCys) => AMP + Diphosphate + L-Seryl-tRNA(Sec) | cytosol | 6.1.1.11 | ETEC_0961 | -
Selenocysteine synthase | Selenophosphate + L-Seryl-tRNA(Sec) => H+ + Phosphate + L-Selenocysteinyl-tRNA(Sec) | cytosol | 2.9.1.1 | ETEC_3835 | -
Threonyl-tRNA synthetase | ATP + L-Threonine + TRNA(Thr) => AMP + Diphosphate + L-Threonyl-tRNA(Thr) | cytosol | 6.1.1.3 | ETEC_1751 | -
Tryptophanyl-tRNA synthetase | ATP + TRNA(Trp) + L-Tryptophan => AMP + Diphosphate + L-Tryptophanyl-tRNA(Trp) | cytosol | 6.1.1.2 | ETEC_3634 | -
Tyrosyl-tRNA synthetase | ATP + TRNA(Tyr) + L-Tyrosine => AMP + Diphosphate + L-Tyrosyl-tRNA(Tyr) | cytosol | 6.1.1.1 | ETEC_1672 | -
Valyl-tRNA synthetase | ATP + TRNA(Val) + L-Valine => AMP + Diphosphate + L-Valyl-tRNA(Val) | cytosol | 6.1.1.9 | ETEC_4604 | -
Prolyl-tRNA synthetase | ATP + L-Proline + TRNA(Pro) => AMP + Diphosphate + L-Prolyl-tRNA(Pro) | cytosol | 6.1.1.15 | ETEC_0190 | -